L-alanine-D-glutamate (cpd15385) in ModelSEED biochemistry

formula C8H13N2O5, charge -1, mass 217.0; SMILES C[C@H]([NH3+])C(=O)N[C@H](CCC(=O)[O-])C(=O)[O-]; InChIKey VYZAGTDAHUIRQA-CRCLSJGQSA-M

Synonyms: (2R)-2-{[(2S)-2-ammoniopropanoyl]amino}pentanedioate; (2R)-2-{[(2S)-2-azaniumylpropanoyl]amino}pentanedioate; L-Ala-D-Glu; L-Ala-D-Glu(1-); L-Ala-gamma-D-Glu; L-alanyl-D-glutamate; L-alanyl-L-glutamate anion

MetaCyc CPD0-2190; ChEBI 61395; BiGG LalaDglu

Formed in:
- H2O + L-alanine-D-glutamate-meso-2,6-diaminoheptanedioate <=> meso-2,6-Diaminopimelate + L-alanine-D-glutamate (rxn08773)
- H2O [inside] + ATP [inside] + L-alanine-D-glutamate [outside] => ADP [inside] + Phosphate [inside] + H+ [inside] + L-alanine-D-glutamate [inside] (rxn18657, EC 3.6.3.23)
- H2O + L-Ala-gamma-D-Glu-Dap <=> meso-2,6-Diaminopimelate + L-alanine-D-glutamate (rxn26484)
- H2O + Peptide-N-terminal-L-Ala-g-D-Glu-Lys <=> L-alanine-D-glutamate + Peptide-with-N-terminal-Lysine (rxn46375, EC 3.4.14.13)
- H2O + L-alanyl-gamma-D-glutamyl-meso-diaminoheptanedioate <=> meso-2,6-Diaminopimelate + L-alanine-D-glutamate (rxn49823)
- H+ [outside] + L-alanine-D-glutamate [outside] <=> H+ [inside] + L-alanine-D-glutamate [inside] (rxn50347)
- L-alanine-D-glutamate [outside] <=> L-alanine-D-glutamate [inside] (rxn50348)
Consumed in:
- L-alanine-D-glutamate <=> L-alanine-L-glutamate (rxn08100, EC 5.1.1.-, 5.1.1.20)